Amine oxidase [flavin-containing] A (MAOA, UniProt P21397)

Organism: Homo sapiens
Cofactors: FAD
EC: 1.4.3.4

Reactions catalysed
Dopamine + Water + Oxygen => 3,4-Dihydroxyphenylacetaldehyde + Ammonia + Hydrogen peroxide
Norepinephrine + Water + Oxygen => 3,4-Dihydroxymandelaldehyde + Ammonia + Hydrogen peroxide
Epinephrine + Water + Oxygen => 3,4-Dihydroxymandelaldehyde + Methylamine + Hydrogen peroxide
1-Methylhistamine + Water + Oxygen => Methylimidazole acetaldehyde + Ammonia + Hydrogen peroxide
3-Methoxytyramine + Water + Oxygen => Homovanillin + Hydrogen peroxide + Ammonia
Tyramine + Water + Oxygen => Homovanillin + Hydrogen peroxide + Ammonia
Normetanephrine + Water + Oxygen => 3-Methoxy-4-hydroxyphenylglycolaldehyde + Ammonia + Hydrogen peroxide
Metanephrine + Water + Oxygen => 3-Methoxy-4-hydroxyphenylglycolaldehyde + Ammonia + Hydrogen peroxide
Aminoacetone + Oxygen + Water => Ammonia + Hydrogen peroxide + Pyruvaldehyde
Citalopram + Water + Oxygen => Citalopram aldehyde + Dimethylamine + Hydrogen peroxide
N-Desmethylcitalopram + Water + Oxygen => Citalopram aldehyde + Methylammonium + Hydrogen peroxide
Didemethylcitalopram + Water + Oxygen => Citalopram aldehyde + Ammonia + Hydrogen peroxide
Didemethylcitalopram => Citalopram aldehyde

Function
Catalyzes the oxidative deamination of biogenic and xenobiotic amines and has important functions in the metabolism of neuroactive and vasoactive amines in the central nervous system and peripheral tissues. MAOA preferentially oxidizes biogenic amines such as 5-hydroxytryptamine (5-HT), norepinephrine and epinephrine.